# hsa-miR-4742-5p

Organism: Homo sapiens
Source: miRTarBase
Content: experimentally tested microRNA to target interactions; genes are those of the organism named

Weak evidence from HITS-CLIP, PMID 19536157 (4):
HSPA4, GRAMD2B, FLVCR1, TNRC6B

Weak evidence from HITS-CLIP, PMID 23313552 (10):
- CEMIP2 (cell migration inducing hyaluronidase 2)
- CTPS1 (CTP synthase 1)
- FAM241A (family with sequence similarity 241 member A)
- GPR137C (G protein-coupled receptor 137C)
- ITPRIPL2 (ITPRIP like 2)
- PTGIS (prostaglandin I2 synthase)
- SOD2 (superoxide dismutase 2)
- STK38 (serine/threonine kinase 38)
- STK4 (serine/threonine kinase 4)
- TMEM248 (transmembrane protein 248)

Weak evidence from HITS-CLIP, PMID 23824327 (15):
CAVIN4, CCL16, ZNF264, TCHP, IGSF6, CDIN1, TMEM132C, BRCC3, CSRP1, ZNF652, LRRC40, METTL14, C1GALT1, NNT, FBXW8

Weak evidence from PAR-CLIP, PMID 20371350 (7):
TSN, PCYT2, FOXC1, SLC18B1, RPL7L1, CDKN1B, HMGB1

Weak evidence from PAR-CLIP, PMID 21572407 (3):
SRPRA, TXLNA, WARS2

Weak evidence from PAR-CLIP, PMID 22012620 (5):
CAPN1, FRK, RAB32, REST, SFT2D2

Weak evidence from PAR-CLIP, PMID 22291592 (2):
- TRIM39 (tripartite motif containing 39)
- MORC2 (MORC family CW-type zinc finger 2)

Weak evidence from PAR-CLIP, PMID 23446348 (5):
- FBXO17 (F-box protein 17)
- PSAT1 (phosphoserine aminotransferase 1)
- SRSF2 (serine and arginine rich splicing factor 2)
- CLIC4 (CLIC family member 4)
- C9orf40 (chromosome 9 open reading frame 40)

Weak evidence from PAR-CLIP, PMID 23592263 (17):
- PTP4A1 (protein tyrosine phosphatase 4A1)
- GRK2 (G protein-coupled receptor kinase 2)
- RIF1 (replication timing regulatory factor 1)
- RMI1 (RecQ mediated genome instability 1)
- SGPP2 (sphingosine-1-phosphate phosphatase 2)
- TRPS1 (transcriptional repressor GATA binding 1)
- XRCC6 (X-ray repair cross complementing 6)
- ZIC5 (Zic family zinc finger 5)
- TSPAN1 (tetraspanin 1)
- PPP1R11 (protein phosphatase 1 regulatory inhibitor subunit 11)
- MIDN (midnolin)
- RPL13A (ribosomal protein L13a)
- SYT7 (synaptotagmin 7)
- TMEM214 (transmembrane protein 214)
- MDM2 (MDM2 proto-oncogene)
- EIF4G2 (eukaryotic translation initiation factor 4 gamma 2)
- PER1 (period circadian regulator 1)

Weak evidence from PAR-CLIP, PMID 24398324 (2):
INTU, PARD6B

Weak evidence from PAR-CLIP, PMID 26701625 (15):
NCAN, S100A16, TRMT5, R3HDM4, SETD5, RAB1B, HMGN2, MRPL34, ZNF460, PTMS, RBPJ, FDFT1, HNRNPA0, MXRA7, BBS5

Weak evidence from PAR-CLIP, PMID 27292025 (6):
- EIF4H (eukaryotic translation initiation factor 4H)
- IGSF8 (immunoglobulin superfamily member 8)
- LPP (LIM domain containing preferred translocation partner in lipoma)
- MIEF2 (mitochondrial elongation factor 2)
- P2RY10 (P2Y receptor family member 10)
- SELENON (selenoprotein N)
